UMP biosynthesis via de novo pathway in Bifidobacterium longum (strain NCC 2705)

Class: Pyrimidine metabolism

Sub-pathway: (S)-dihydroorotate from bicarbonate
Step 1 of 3: Carbamoyl phosphate synthase small chain, gene carA (BL0067), UniProt Q8G816, EC 6.3.5.5
  hydrogencarbonate + L-glutamine + 2 ATP + H2O = carbamoyl phosphate + L-glutamate + 2 ADP + phosphate + 2 H(+) [RHEA:18633]
  L-glutamine + H2O = L-glutamate + NH4(+) [RHEA:15889]
  Function: Small subunit of the glutamine-dependent carbamoyl phosphate synthetase (CPSase). CPSase catalyzes the formation of carbamoyl phosphate from the ammonia moiety of glutamine, carbonate, and phosphate donated by ATP, constituting the first step of 2 biosynthetic pathways, one leading to arginine and/or urea and the other to pyrimidine nucleotides. The small subunit (glutamine amidotransferase) binds and cleaves glutamine to supply the large subunit with the substrate ammonia.
  Evidence for the pathway: by sequence model
Step 1 of 3: Carbamoyl phosphate synthase large chain, gene carB (BL0068), UniProt Q8G815, EC 6.3.4.16, 6.3.5.5
  hydrogencarbonate + L-glutamine + 2 ATP + H2O = carbamoyl phosphate + L-glutamate + 2 ADP + phosphate + 2 H(+) [RHEA:18633]
  hydrogencarbonate + NH4(+) + 2 ATP = carbamoyl phosphate + 2 ADP + phosphate + 2 H(+) [RHEA:18029]
  Cofactors: Mg(2+), Mn(2+)
  Evidence for the pathway: by sequence model
Step 2 of 3: Aspartate carbamoyltransferase catalytic subunit, gene pyrB (BL0794), UniProt Q8G655, EC 2.1.3.2
  carbamoyl phosphate + L-aspartate = N-carbamoyl-L-aspartate + phosphate + H(+) [RHEA:20013]
  Function: Catalyzes the condensation of carbamoyl phosphate and aspartate to form carbamoyl aspartate and inorganic phosphate, the committed step in the de novo pyrimidine nucleotide biosynthesis pathway.
  Evidence for the pathway: by sequence model

Sub-pathway: UMP from orotate
Step 1 of 2: Orotate phosphoribosyltransferase, gene pyrE (BL0788), UniProt Q8G661, EC 2.4.2.10
  orotidine 5'-phosphate + diphosphate = orotate + 5-phospho-alpha-D-ribose 1-diphosphate [RHEA:10380]
  Cofactors: Mg(2+)
  Evidence for the pathway: by sequence model
